Automatic matches of the figure's words to Homo sapiens gene names (unchecked): HMGA2, CBX3, PC, CBX7, CBX4, WDR5, ITGB3, TGFB1, ANGPTL4, VEGFA, SMURF2, TGFBR1, MIR137, CCND1, VIM, CBX5, EGFR, CBX8, NDUFA13, E2F1, YBX1, KPNA2, WNK2, UBC, ARHGAP24, RAC1, MMP2, PRDM1, RHO

Caption: Details of CBX members regulate TGF-β, Notch, HFI-1, P53/P21, E2F1/BIRC5, Rho GTPase, PRDM1/c-FOS signalling pathways in tumours and mechanism. (A) CBX3 could exert the transcriptional inhibition of HP1 family proteins, downregulating the expression of downstream target genes, promoting the activation of TGF-β signalling pathway in PC cells, and play the role of carcinogenic factor. CBX7 could play a role as a cancer suppressor in CCA cells by regulating the activation of TGF-β/PI3K/AKT signalling pathway, but the important role of CBX7 transcriptional regulation mechanism is still unclear. CBX4 could inhibit the expression of downstream target genes through classical PRC1-dependent pathway transcription, promote the activation of Notch signalling pathway in BC cells, and play a role as a carcinogenic factor. However, CBX8 inhibits the expression of downstream target genes through non-classical PRC1-independent pathway transcription, promotes the activation of Notch signalling pathway in BC cells, and plays a role as a carcinogenic factor. (B) CBX4, independent of the classical PRC1-dependent pathway, exerts SUMO E3 ligase activity to enhance the transcriptional activity of downstream target genes, overactivates HIF-1α signalling pathway in HCC cells, and acts as a carcinogenic factor. However, whether CBX4 promotes the activation of HIF-1α signalling pathway in OS cells through the same pathway remains to be further explored. CBX3 could play a role as a carcinogenic factor by exerting transcriptional inhibition mediated by HP1 family proteins, silencing the expression of downstream target genes, inhibiting the activation of P53/P21 signalling pathway in TSCC and CRC. However, the transcriptional regulatory mechanisms of CBX3 and CBX8 in regulating P53/P21 signalling pathway activation in ESCC, UBC, and HCC remain unclear. CBX7 could interact with HDAC2 independently of the classical PRC1-dependent pathway in thyroid cancer, lung cancer and brain glioma cells, regulate histone acetylation in the promoter region of downstream target genes, transcriptively activate or silence the expression of downstream target genes, and reduce migration, invasion and activation of cell cycle-related signalling pathways, acting as a cancer suppressor. The low expression of CBX5 in EGFR-mutated LUAD cells could inhibit the expression of E2F1, weaken the transcriptional activation of E2F1, downregulate the expression of anti-apoptotic gene BIRC5, inhibit the activation of anti-apoptotic signalling pathway of E2F1/BIRC5, induce apoptosis, and enhance the sensitivity of patients to EGFRi treatment. Exert tumour-suppressive effect. At the same time, the combination of epigenetic regulatory factor-related small-molecule inhibitors BETi and EGFRi could restore the expression of CBX5 and re-improve the sensitivity of LUAD resistant patients with EGFR mutation to EGFRi treatment. (C) CBX3 could downregulate the expression of downstream target genes through the transcriptional inhibition mediated by HP1, promote the activation of Rho GTPase signalling pathway in LUAD cells, and play a role in tumour promotion. CBX8 could also transcriptionally inhibit the transcriptional activity of downstream target genes, promote the activation of Rho GTPase signalling pathway in GBM, BC and lung cancer, and play a tumour-promoting role. However, more evidence is needed to confirm whether CBX8 exerts transcriptional inhibition through the classical PRC1-dependent pathway. CBX8 could act as a methylation reader in UBC, identify H3K27me3 catalysed by PRC2 in the downstream target gene PRDM1 promoter region, recruit non-classical PRC1-BCOR complex to bind to PRDM1 promoter and promote H2AK119ub1. Then, the expression of PRDM1 is inhibited by non-classical PRCI-independent transcriptional pathway, so as to upregulate the expression of c-FOS, promote the activation of PRDM1/c-FOS signalling pathway, induce EMT, and promote the malignant proliferation and metastasis of UBC cells
Paper: Epigenetic regulatory protein chromobox family regulates multiple signalling pathways and mechanisms in cancer. Weiyu Su, et al. Clin Epigenetics. 2025;17(NA). PMC11907984, F5
Pathway figure: Details of CBX members regulate TGFB, Notch, HFI-1, P53/P21, E2F1/BIRC5, Rho GTPase, PRDM1/c-FOS signalling pathways in tumours and mechanism
